iAM_Pv461: Riboflavin metabolism
Organism: Plasmodium vivax Sal-1
1 reaction and 2 genes.
The model file names no subsystems; reactions are grouped by the subsystem or pathway that their identifiers have in BiGG, VMH, KEGG or MetaCyc, so a group may be only a fragment of its pathway.

1. Acid phosphatase (FMN) (ACP1_FMN), EC 3.1.3.102, 3.1.3.2
   FMN + H2O → Phosphate + Riboflavin  (cytosol)
   Genes: PVX_086240 or PVX_085025